# Aacs, acetoacetyl-CoA synthetase (Rattus norvegicus)

Lipid-related gene in the LIPID MAPS Proteome Database (LMP012734). Gene ID 65984. UniProt Q9JMI1.

Alternate names: acetoacetyl-CoA synthetase; AcAc-CoA ligase; acetoacetyl-CoA ligase; acetoacetate-CoA ligase;
Map Location: 12q14
EC Number: 6.2.1.16;
Summary: activates acetoacetate to its CoA ester [RGD, Feb 2006]
Catalytic Activity: ATP + acetoacetate + CoA = AMP + diphosphate + acetoacetyl-CoA
Function: Activates acetoacetate to acetoacetyl-CoA. May be involved in utilizing ketone body for the fatty acid-synthesis during adipose tissue development.
Similarity: Belongs to the ATP-dependent AMP-binding enzyme family
Subcellular Location: Cytoplasm, cytosol .
Tissue Specificity: Abundant in male subcutaneous white adipose tissue after weaning. In white adipose tissue, it is preferentially detected in mature adipocytes but not in preadipocytes. The expression in primary preadipocytes increases during the adipocyte differentiation. In brain, it is expressed in the midbrain, pons/medulla, cerebral cortex, hippocampus and cerebellum. The expression in the cerebellum is restricted primarily to glial cells, while in the cerebral cortex, it is restricted to neuronal cells. {ECO:0000269 PubMed:15992942, ECO:0000269 PubMed:16055091}.
KEGG pathways: Butanoate metabolism
GO function: acetoacetate-CoA ligase activity (IDA); ATP binding (IEA); butyrate-CoA ligase activity (IDA)
GO process: adipose tissue development (IEP); cellular response to cholesterol (IEP); cellular response to glucose stimulus (IMP); cellular response to testosterone stimulus (IEP); fatty acid metabolic process (IEA); liver development (IDA); positive regulation of insulin secretion (IMP); response to drug (IDA); response to ethanol (IDA); response to nutrient (IDA); response to oleic acid (IDA); response to organic cyclic compound (IDA); response to organonitrogen compound (IDA); response to purine-containing compound (IEP); response to starvation (IEP); white fat cell differentiation (IEP)
GO component: cytosol (IDA)
Domains: AMP-binding, conserved site; AMP-dependent synthetase/ligase; Acetoacetyl-CoA synthase